Recon3D: Transport, peroxisomal
Organism: Homo sapiens
154 reactions and 14 genes.

1. Acetaldehyde transport via diffusion, glyoxysome (ACALDtx)
   Acetaldehyde [peroxisome/glyoxysome] ⇌ Acetaldehyde [cytosol]
   MetaNetX MNXR95212

2. Fatty acid intracellular transport (ADRNCOAtx)
   Adrenyl coenzyme A [cytosol] ⇌ Adrenyl coenzyme A [peroxisome/glyoxysome]
   MetaNetX MNXR95485

3. Fatty acid intracellular transport (ARACHDCOAtx)
   C20:4-CoA [cytosol] ⇌ C20:4-CoA [peroxisome/glyoxysome]
   MetaNetX MNXR95917

4. D-aspartate transport, peroxisomal (ASPDxt)
   D-Aspartate [peroxisome/glyoxysome] ⇌ D-Aspartate [cytosol]
   MetaNetX MNXR96081

5. ATP transporter, peroxisomal (ATPtx)
   ATP [cytosol] ⇌ ATP [peroxisome/glyoxysome]
   MetaNetX MNXR96140

6. Fatty acid intracellular transport (C226COAtx)
   Cervonyl coenzyme A [cytosol] ⇌ Cervonyl coenzyme A [peroxisome/glyoxysome]
   MetaNetX MNXR96402

7. Fatty acid intracellular transport (CLPNDCOAtx)
   Clupanodonyl CoA [cytosol] ⇌ Clupanodonyl CoA [peroxisome/glyoxysome]
   MetaNetX MNXR96770

8. FADH2 transport, glyoxysome (FADH2tx)
   Flavin adenine dinucleotide reduced [cytosol] ⇌ Flavin adenine dinucleotide reduced [peroxisome/glyoxysome]
   MetaNetX MNXR99212

9. FAD transport by free diffusion, glyoxysome (FADtx)
   Flavin adenine dinucleotide oxidized [cytosol] ⇌ Flavin adenine dinucleotide oxidized [peroxisome/glyoxysome]
   MetaNetX MNXR99217

10. Formyl coa transport (FORMCOAtx)
   Formyl-CoA(4-) [peroxisome/glyoxysome] ⇌ Formyl-CoA(4-) [cytosol]
   MetaNetX MNXR99619

11. Lipid, flip-flop intracellular transport (FRDPtc)
   Farnesyl diphosphate [peroxisome/glyoxysome] ⇌ Farnesyl diphosphate [cytosol]
   MetaNetX MNXR99646

12. Lipid, flip-flop intracellular transport (FRDPtr)
   Farnesyl diphosphate [peroxisome/glyoxysome] ⇌ Farnesyl diphosphate [endoplasmic reticulum]
   MetaNetX MNXR99646

13. Glyoxylate transport  peroxisomal (GLXtp)
   Glyoxylate [cytosol] ⇌ Glyoxylate [peroxisome/glyoxysome]
   Rhea 29726, 29724; MetaNetX MNXR100306

14. Glycolate transport, glyoxysome (GLYCLTtp)
   Glycolate [cytosol] → Glycolate [peroxisome/glyoxysome]
   Rhea 29448, 29450; MetaNetX MNXR100333

15. Hdd2coa intracellular transport (HDD2COAtx)
   Trans-Hexadec-2-enoyl-CoA [cytosol] ⇌ Trans-Hexadec-2-enoyl-CoA [peroxisome/glyoxysome]
   MetaNetX MNXR100584

16. Hydroxymethylglutaryl-CoA reversible peroxisomal transport (HMGCOAtx)
   Hydroxymethylglutaryl CoA [cytosol] ⇌ Hydroxymethylglutaryl CoA [peroxisome/glyoxysome]
   MetaNetX MNXR100661

17. Hydroxypyruate transport, peroxisomal (HPYRtp)
   Hydroxypyruvate [cytosol] ⇌ Hydroxypyruvate [peroxisome/glyoxysome]
   MetaNetX MNXR100702

18. H transporter, peroxisome (Htx)
   H+ [cytosol] ⇌ H+ [peroxisome/glyoxysome]
   Rhea 34980, 34981; MetaNetX MNXR100765

19. Hypoxanthine diffusion in peroxisome (HXANtx)
   Hypoxanthine [cytosol] → Hypoxanthine [peroxisome/glyoxysome]
   MetaNetX MNXR100749

20. Isopentenyl diphosphate transport (peroxisome) (IPDPtx)
   Isopentenyl diphosphate [peroxisome/glyoxysome] ⇌ Isopentenyl diphosphate [cytosol]
   MetaNetX MNXR100876

21. Fatty acid intracellular transport (TTCCOAtx)
   Tetracosanoyl CoA n C240CoA [cytosol] ⇌ Tetracosanoyl CoA n C240CoA [peroxisome/glyoxysome]
   MetaNetX MNXR104969

22. NADP transport, glyoxysome (NADPtxu)
   Nicotinamide adenine dinucleotide phosphate [peroxisome/glyoxysome] → Nicotinamide adenine dinucleotide phosphate [cytosol]
   MetaNetX MNXR101896

23. Ammonia peroxisomal transport (NH4tp)
   Ammonium [cytosol] ⇌ Ammonium [peroxisome/glyoxysome]
   Rhea 28749, 28748; MetaNetX MNXR101950

24. Fatty acid intracellular transport (NRVNCCOAtx)
   Nervonyl coenzyme A [cytosol] ⇌ Nervonyl coenzyme A [peroxisome/glyoxysome]
   MetaNetX MNXR102020

25. Fatty acid intracellular transport (OCCOAtx)
   Octanoyl-CoA (n-C8:0CoA) [cytosol] ⇌ Octanoyl-CoA (n-C8:0CoA) [peroxisome/glyoxysome]
   MetaNetX MNXR102138

26. Oxalate transport out of peroxisome (OXAtp)
   Oxalate [peroxisome/glyoxysome] → Oxalate [cytosol]
   MetaNetX MNXR102238

27. Phosphate transporter, peroxisome (PItx)
   Phosphate [cytosol] ⇌ Phosphate [peroxisome/glyoxysome]
   Rhea 32824, 32826; MetaNetX MNXR102871

28. Prist peroxisomal transport (PRISTtx)
   Pristanic acid [peroxisome/glyoxysome] ⇌ Pristanic acid [cytosol]
   MetaNetX MNXR103185

29. Sarcosine transport (peroxisomal) (SARCStp)
   Sarcosine [cytosol] → Sarcosine [peroxisome/glyoxysome]
   MetaNetX MNXR104273

30. Fatty acid intracellular transport (STCOAtx)
   Stearoyl-CoA (n-C18:0CoA) [cytosol] ⇌ Stearoyl-CoA (n-C18:0CoA) [peroxisome/glyoxysome]
   MetaNetX MNXR104598

31. Succinate transporter, peroxisome (SUCCtp)
   Succinate [cytosol] ⇌ Succinate [peroxisome/glyoxysome]
   MetaNetX MNXR104619

32. Bile acid intracellular transport (TDCHOLAtx)
   Taurochenodeoxycholate [peroxisome/glyoxysome] ⇌ Taurochenodeoxycholate [cytosol]
   MetaNetX MNXR104750

33. Fatty acid intracellular transport (TETHEX3COAtx)
   Tetracosahexaenoyl coenzyme A [cytosol] ⇌ Tetracosahexaenoyl coenzyme A [peroxisome/glyoxysome]
   MetaNetX MNXR104782

34. Fatty acid intracellular transport (TETPENT6COAtx)
   Tetracosapentaenoyl coenzyme A, n-6 [cytosol] ⇌ Tetracosapentaenoyl coenzyme A, n-6 [peroxisome/glyoxysome]
   MetaNetX MNXR104788

35. Lipid, flip-flop intracellular transport (THCHOLSTOICtm)
   3alpha,7alpha,12alpha-Trihydroxy-5beta-cholestanoate [mitochondria] ⇌ 3alpha,7alpha,12alpha-Trihydroxy-5beta-cholestanoate [peroxisome/glyoxysome]
   MetaNetX MNXR104803

36. HMR 1623 (HMR_1623)
   3alpha,7alpha,12alpha-Trihydroxy-5beta-cholestanoate [cytosol] ⇌ 3alpha,7alpha,12alpha-Trihydroxy-5beta-cholestanoate [peroxisome/glyoxysome]

37. Fatty acid intracellular transport (TMNDNCCOAtx)
   Timnodonyl coenzyme A [cytosol] ⇌ Timnodonyl coenzyme A [peroxisome/glyoxysome]
   MetaNetX MNXR104902

38. MCT 1 Transport reaction (r0954)
   R Mevalonate [cytosol] ⇌ R Mevalonate [peroxisome/glyoxysome]
   Genes: SLC16A1
   MetaNetX MNXR105406

39. Postulated transport reaction (r1014)
   ATP [endoplasmic reticulum] + 3alpha,7alpha,12alpha-Trihydroxy-5beta-cholestanoyl-CoA [endoplasmic reticulum] + H2O [endoplasmic reticulum] → ADP [endoplasmic reticulum] + 3alpha,7alpha,12alpha-Trihydroxy-5beta-cholestanoyl-CoA [peroxisome/glyoxysome] + H+ [endoplasmic reticulum] + Phosphate [endoplasmic reticulum]
   MetaNetX MNXR105424

40. 7Alpha-Hydroxycholest-4-En-3-One 12Alpha-Hydroxylase (HMR_1629)
   3alpha,7alpha,12alpha-Trihydroxy-5beta-cholestanoyl-CoA [cytosol] ⇌ 3alpha,7alpha,12alpha-Trihydroxy-5beta-cholestanoyl-CoA [peroxisome/glyoxysome]
   Genes: CYP8B1

41. Active transport (r1148)
   2-Oxoglutarate [cytosol] + Isocitrate [peroxisome/glyoxysome] ⇌ 2-Oxoglutarate [peroxisome/glyoxysome] + Isocitrate [cytosol]
   MetaNetX MNXR95658

42. AKG transporter  peroxisome (AKGtp)
   2-Oxoglutarate [cytosol] ⇌ 2-Oxoglutarate [peroxisome/glyoxysome]
   MetaNetX MNXR95663

43. Isocitrate shuttle (ICITt_x)
   Isocitrate [peroxisome/glyoxysome] ⇌ Isocitrate [cytosol]

44. Dicarboxylate/tricarboxylate carrier (akg:icit), mitochondrial (AKGICITtm)
   2-Oxoglutarate [cytosol] + Isocitrate [mitochondria] ⇌ 2-Oxoglutarate [mitochondria] + Isocitrate [cytosol]
   Genes: SLC25A1
   MetaNetX MNXR95658

45. Postulated transport reaction (r1292)
   Propanoyl-CoA [cytosol] ⇌ Propanoyl-CoA [peroxisome/glyoxysome]
   MetaNetX MNXR103102

46. Free diffusion (r1428)
   Dihydroxyacetone phosphate [cytosol] ⇌ Dihydroxyacetone phosphate [peroxisome/glyoxysome]
   MetaNetX MNXR97366

47. ATP-binding Cassette (ABC) TCDB:3.A.1.203.3 (r2502)
   ATP [cytosol] + H2O [cytosol] + Linoleic coenzyme A [cytosol] → ADP [cytosol] + H+ [cytosol] + Linoleic coenzyme A [peroxisome/glyoxysome] + Phosphate [cytosol]
   Genes: ABCD1
   MetaNetX MNXR106314

48. Major Facilitator(MFS) TCDB:2.A.1.13.1 (r2516)
   H+ [peroxisome/glyoxysome] + L-Lactate [peroxisome/glyoxysome] ⇌ H+ [cytosol] + L-Lactate [cytosol]
   Genes: SLC16A1
   Rhea 29418, 29415; MetaNetX MNXR101277

49. ATP-binding Cassette (ABC) TCDB:3.A.1.203.1 (r2517)
   ATP [cytosol] + H2O [cytosol] + 3alpha,7alpha,12alpha-Trihydroxy-5beta-cholestanoate [cytosol] → ADP [cytosol] + H+ [cytosol] + Phosphate [cytosol] + 3alpha,7alpha,12alpha-Trihydroxy-5beta-cholestanoate [peroxisome/glyoxysome]
   Genes: ABCD3
   MetaNetX MNXR106326

50. ATP-binding Cassette (ABC) TCDB:3.A.1.203.1 (r2518)
   ATP [cytosol] + 3alpha,7alpha-Dihydroxy-5beta-cholestanate [cytosol] + H2O [cytosol] → ADP [cytosol] + 3alpha,7alpha-Dihydroxy-5beta-cholestanate [peroxisome/glyoxysome] + H+ [cytosol] + Phosphate [cytosol]
   Genes: ABCD3
   MetaNetX MNXR106327

51. Lipid, flip-flop intracellular transport (DHCHOLESTANATEtm)
   3alpha,7alpha-Dihydroxy-5beta-cholestanate [mitochondria] ⇌ 3alpha,7alpha-Dihydroxy-5beta-cholestanate [peroxisome/glyoxysome]
   MetaNetX MNXR97377

52. Acetylcarnitine transport out of peroxisome (ACRNtp)
   O Acetylcarnitine [peroxisome/glyoxysome] ⇌ O Acetylcarnitine [cytosol]
   Genes: SLC25A20
   MetaNetX MNXR95412

53. Transport of behenoylcoa into peroxisomes (DOCOSCOAtxc)
   ATP [cytosol] + Docosanoyl Coenzyme A [cytosol] + H2O [cytosol] → ADP [cytosol] + Docosanoyl Coenzyme A [peroxisome/glyoxysome] + H+ [cytosol] + Phosphate [cytosol]
   Genes: ABCD1 and ABCD2
   MetaNetX MNXR97683

54. Transport of Stearoyl-CoA from cytosol to peroxisomes (STCOATxc)
   ATP [cytosol] + H2O [cytosol] + Stearoyl-CoA (n-C18:0CoA) [cytosol] → ADP [cytosol] + H+ [cytosol] + Phosphate [cytosol] + Stearoyl-CoA (n-C18:0CoA) [peroxisome/glyoxysome]
   Genes: ABCD1
   MetaNetX MNXR104597

55. Transport of Lignocericyl Coenzyme A from Cytosol to Peroxisome. (LGNCCOAtcx_1)
   ATP [cytosol] + H2O [cytosol] + Tetracosanoyl CoA n C240CoA [cytosol] → ADP [cytosol] + H+ [cytosol] + Phosphate [cytosol] + Tetracosanoyl CoA n C240CoA [peroxisome/glyoxysome]
   Genes: ABCD1 and ABCD2

56. Transport of nervonylcoa into peroxisomes (NRVNCCOAtxc)
   ATP [cytosol] + H2O [cytosol] + Nervonyl coenzyme A [cytosol] → ADP [cytosol] + H+ [cytosol] + Nervonyl coenzyme A [peroxisome/glyoxysome] + Phosphate [cytosol]
   Genes: ABCD1 and ABCD2
   MetaNetX MNXR102021

57. Transport of phytanoylcoa from cytosol to peroxisomes. (SCP21cx)
   ATP [cytosol] + H2O [cytosol] + Phytanoyl-CoA(4-) [cytosol] → ADP [cytosol] + H+ [cytosol] + Phytanoyl-CoA(4-) [peroxisome/glyoxysome] + Phosphate [cytosol]
   Genes: ABCD3
   MetaNetX MNXR104292

58. Sterol carrier protein 2 (SCP21x)
   Phytanoyl-CoA(4-) [cytosol] ⇌ Phytanoyl-CoA(4-) [peroxisome/glyoxysome]
   Genes: SCP2
   MetaNetX MNXR104293

59. Lactate transport (LACLt)
   L-Lactate [peroxisome/glyoxysome] → L-Lactate [cytosol]
   Rhea 34989, 34988; MetaNetX MNXR100999

60. Transport reaction for malate (MAL_Ltx)
   L-Malate [peroxisome/glyoxysome] ⇌ L-Malate [cytosol]
   MetaNetX MNXR101367

61. Nad transport, glycosomal (NADtx)
   Nicotinamide adenine dinucleotide [peroxisome/glyoxysome] ⇌ Nicotinamide adenine dinucleotide [cytosol]
   MetaNetX MNXR101900

62. Transport of Lithocholate, Intracellular (C03990tx)
   Lithocholate [peroxisome/glyoxysome] ⇌ Lithocholate [cytosol]

63. Transport of Hexanoate (N-C6:0), Peroxisome (HXAt2)
   Hexanoate (n-C6:0) [peroxisome/glyoxysome] ⇌ Hexanoate (n-C6:0) [cytosol]

64. Transport of 3-Hydroxy-Adipate, Peroxisomal (3HADPACtxc)
   3-Hydroxy-Adipate [peroxisome/glyoxysome] → 3-Hydroxy-Adipate [cytosol]

65. Transport of D-Arginine, Peroxisome (ARG_Dtx)
   D-Arginine [cytosol] ⇌ D-Arginine [peroxisome/glyoxysome]

66. HMR 1242 (HMR_1242)
   20-COOH-10,11-dihydro-LTB4 [cytosol] ⇌ 20-COOH-10,11-dihydro-LTB4 [peroxisome/glyoxysome]

67. HMR 1758 (HMR_1758)
   25(R)Tetrahca Coenzyme A [cytosol] → 25(R)Tetrahca Coenzyme A [peroxisome/glyoxysome]

68. HMR 1759 (HMR_1759)
   3,7,24Thca Coenzyme A [cytosol] → 3,7,24Thca Coenzyme A [peroxisome/glyoxysome]

69. HMR 3021 (HMR_3021)
   All-cis-12,15,18,21-tetracosatetraenoyl-CoA [cytosol] ⇌ All-cis-12,15,18,21-tetracosatetraenoyl-CoA [peroxisome/glyoxysome]
   Genes: ABCD1

70. HMR 3023 (HMR_3023)
   17Z-Hexacosenoyl Coenzyme A [cytosol] → 17Z-Hexacosenoyl Coenzyme A [peroxisome/glyoxysome]
   Genes: ABCD1

71. HMR 3106 (HMR_3106)
   Acetyl-CoA [cytosol] ⇌ Acetyl-CoA [peroxisome/glyoxysome]

72. HMR 3478 (HMR_3478)
   Phytanic acid [cytosol] → Phytanic acid [peroxisome/glyoxysome]

73. HMR 4790 (HMR_4790)
   L-Alanine [cytosol] ⇌ L-Alanine [peroxisome/glyoxysome]
   Genes: 8041_AT1

74. CO2 peroxisomal transport (CO2tp)
   CO2 [cytosol] ⇌ CO2 [peroxisome/glyoxysome]
   MetaNetX MNXR96810

75. Acetoacetate transport via diffusion, glyoxysome (ACACtx)
   Acetoacetate [cytosol] ⇌ Acetoacetate [peroxisome/glyoxysome]
   Rhea 29753, 29752; MetaNetX MNXR95208

76. ADP transporter, peroxisomal (ADPtx)
   ADP [cytosol] ⇌ ADP [peroxisome/glyoxysome]
   MetaNetX MNXR95484

77. AMP transporter, peroxisome (AMPtp)
   AMP [cytosol] ⇌ AMP [peroxisome/glyoxysome]
   MetaNetX MNXR95830

78. Fatty acid intracellular transport (ARACHCOAtx)
   Arachidyl coenzyme A [cytosol] ⇌ Arachidyl coenzyme A [peroxisome/glyoxysome]
   MetaNetX MNXR95914

79. Coenzyme A transport, peroxisomal (COAtp)
   Coenzyme A [cytosol] ⇌ Coenzyme A [peroxisome/glyoxysome]
   MetaNetX MNXR96815

80. Carnitine transport peroxisome to mitochondria (CRNtx)
   4,8 dimethylnonanoyl carnitine [peroxisome/glyoxysome] ⇌ 4,8 dimethylnonanoyl carnitine [mitochondria]
   MetaNetX MNXR96433

81. Fatty acid intracellular transport (DCSPTN1COAtx)
   Docosa-4,7,10,13,16-pentaenoyl coenzyme A [cytosol] ⇌ Docosa-4,7,10,13,16-pentaenoyl coenzyme A [peroxisome/glyoxysome]
   MetaNetX MNXR97194

82. Bile acid intracellular transport (DGCHOLtx)
   Chenodeoxyglycocholate [peroxisome/glyoxysome] ⇌ Chenodeoxyglycocholate [cytosol]
   MetaNetX MNXR97264

83. Ethanol transport via diffusion, glyoxysome (ETOHtx)
   Ethanol [cytosol] ⇌ Ethanol [peroxisome/glyoxysome]
   Rhea 35269, 35267; MetaNetX MNXR97980

84. ATP-binding Cassette (ABC) TCDB:3.A.1.203.3 (r2497)
   Arachidonic acid [cytosol] + ATP [cytosol] + H2O [cytosol] → ADP [cytosol] + Arachidonic acid [peroxisome/glyoxysome] + H+ [cytosol] + Phosphate [cytosol]
   Genes: ABCD1
   MetaNetX MNXR105486

85. ATP-binding Cassette (ABC) TCDB:3.A.1.203.3 (r2499)
   ATP [cytosol] + H2O [cytosol] + Propanoyl-CoA [cytosol] → ADP [cytosol] + H+ [cytosol] + Phosphate [cytosol] + Propanoyl-CoA [peroxisome/glyoxysome]
   Genes: ABCD1
   MetaNetX MNXR106312

86. ATP-binding Cassette (ABC) TCDB:3.A.1.203.3 (r2503)
   C20:4-CoA [cytosol] + ATP [cytosol] + H2O [cytosol] → ADP [cytosol] + C20:4-CoA [peroxisome/glyoxysome] + H+ [cytosol] + Phosphate [cytosol]
   Genes: ABCD1
   MetaNetX MNXR106315

87. Transport of stearidonylcoa into peroxisomes. (STRDNCCOAtxc)
   ATP [cytosol] + H2O [cytosol] + Stearidonyl coenzyme A [cytosol] → ADP [cytosol] + H+ [cytosol] + Phosphate [cytosol] + Stearidonyl coenzyme A [peroxisome/glyoxysome]
   Genes: ABCD1
   MetaNetX MNXR104601

88. Fatty acyl-CoA peroxisomal transport via ABC system (16:0) (FA160COAabcp_1)
   ATP [cytosol] + H2O [cytosol] + Palmitoyl-CoA (n-C16:0CoA) [cytosol] → ADP [cytosol] + H+ [cytosol] + Phosphate [cytosol] + Palmitoyl-CoA (n-C16:0CoA) [peroxisome/glyoxysome]
   Genes: ABCD1
   MetaNetX MNXR99100

89. Fatty acid intracellular transport (PMTCOAtx)
   Palmitoyl-CoA (n-C16:0CoA) [cytosol] ⇌ Palmitoyl-CoA (n-C16:0CoA) [peroxisome/glyoxysome]
   MetaNetX MNXR103046

90. Transport of dimethylnonanoylcarnitine from peroxisomes to cytosol (C9BRxtc)
   4,8 dimethylnonanoyl carnitine [peroxisome/glyoxysome] ⇌ 4,8 dimethylnonanoyl carnitine [cytosol]
   Genes: SLC25A20
   MetaNetX MNXR96433

91. Transport of docosapentenoylcoa into peroxisomes. (DCSPTN1COAtxc)
   ATP [cytosol] + Docosa-4,7,10,13,16-pentaenoyl coenzyme A [cytosol] + H2O [cytosol] → ADP [cytosol] + Docosa-4,7,10,13,16-pentaenoyl coenzyme A [peroxisome/glyoxysome] + H+ [cytosol] + Phosphate [cytosol]
   Genes: ABCD1 and ABCD2
   MetaNetX MNXR97195

92. Transport of 13-Docosenoylcoa into Peroxisomes (DOCO13ECOAtxc)
   ATP [cytosol] + 13-Docosenoyl Coenzyme A [cytosol] + H2O [cytosol] → ADP [cytosol] + 13-Docosenoyl Coenzyme A [peroxisome/glyoxysome] + H+ [cytosol] + Phosphate [cytosol]
   Genes: ABCD1 and ABCD2

93. Transport of Hexanoate, Peroxisome (HXCOAtx)
   Hexanoyl-CoA (n-C6:0CoA) [peroxisome/glyoxysome] ⇌ Hexanoyl-CoA (n-C6:0CoA) [cytosol]

94. Transport of L-Pipecolic Acid by Sodium Symport, Intracellular (LPIPECOLtx)
   L-pipecolic acid; piperidine-2-carboxylic acid [cytosol] + Sodium [cytosol] ⇌ L-pipecolic acid; piperidine-2-carboxylic acid [peroxisome/glyoxysome] + Sodium [peroxisome/glyoxysome]

95. Transprot of Taurolithocholate, Peroxisomal (C02592tx)
   Taurolithocholate [cytosol] ⇌ Taurolithocholate [peroxisome/glyoxysome]

96. Transport of 5-Guanidino-2-Oxopentanoic Acid, Peroxisomal (5G2OXPTtx)
   2-Oxoarginine [peroxisome/glyoxysome] ⇌ 2-Oxoarginine [cytosol]

97. Transport of 5-Amino-2-Oxopentanoic Acid, Peroxisome (5A2OPNTNtx)
   5-Amino-2-oxopentanoate [peroxisome/glyoxysome] ⇌ 5-Amino-2-oxopentanoate [cytosol]

98. Transportof 3-Hydroxy-Sebacic Acid, Peroxisomal (3OHSEBACtxc)
   3-Hydroxy-Sebacic Acid [peroxisome/glyoxysome] → 3-Hydroxy-Sebacic Acid [cytosol]

99. Transport of 3-Hydoxy-Suberic Acid, Peroxisomal (3OHSUBACtxc)
   3-Hydoxy-Suberic Acid [peroxisome/glyoxysome] → 3-Hydoxy-Suberic Acid [cytosol]

100. HMR 3018 (HMR_3018)
   Tricosanoyl Coenzyme A [cytosol] ⇌ Tricosanoyl Coenzyme A [peroxisome/glyoxysome]
   Genes: ABCD1

101. HMR 1104 (HMR_1104)
   Leukotriene B4(1-) [cytosol] ⇌ Leukotriene B4(1-) [peroxisome/glyoxysome]

102. HMR 1135 (HMR_1135)
   W-carboxy leukotriene B4 [cytosol] ⇌ W-carboxy leukotriene B4 [peroxisome/glyoxysome]

103. HMR 1283 (HMR_1283)
   10,11-dihydro-12-epi-leukotriene B4 [cytosol] ⇌ 10,11-dihydro-12-epi-leukotriene B4 [peroxisome/glyoxysome]

104. Cholate Coenzyme A Ligase (HMR_1665)
   Cholate c [peroxisome/glyoxysome] → Cholate c [cytosol]
   Genes: SLC27A5 or SLC27A2

105. HMR 1701 (HMR_1701)
   3alpha,7alpha-Dihydroxy-5beta-cholestanoyl-CoA [cytosol] ⇌ 3alpha,7alpha-Dihydroxy-5beta-cholestanoyl-CoA [peroxisome/glyoxysome]

106. HMR 3867 (HMR_3867)
   Formaldehyde [cytosol] ⇌ Formaldehyde [peroxisome/glyoxysome]

107. Bile acid intracellular transport (GCHOLAtx)
   Glycocholate [peroxisome/glyoxysome] ⇌ Glycocholate [cytosol]
   MetaNetX MNXR100073

108. Glycine passive transport to peroxisome (GLYtp)
   Glycine [cytosol] ⇌ Glycine [peroxisome/glyoxysome]
   MetaNetX MNXR100371

109. Hydrogen peroxide transport via diffusion, glyoxysome (H2O2tp)
   Hydrogen peroxide [cytosol] ⇌ Hydrogen peroxide [peroxisome/glyoxysome]
   MetaNetX MNXR98640

110. H2O transport  peroxisomal (H2Otp)
   H2O [cytosol] ⇌ H2O [peroxisome/glyoxysome]
   Rhea 29668, 29669; MetaNetX MNXR98641

111. Fatty acid intracellular transport (HEXCCOAtx)
   Hexacosanoyl CoA n C260CoA [cytosol] ⇌ Hexacosanoyl CoA n C260CoA [peroxisome/glyoxysome]
   MetaNetX MNXR100615

112. L-lysine transport, peroxisomal (irreversible) (LYStip)
   L-Lysine [cytosol] → L-Lysine [peroxisome/glyoxysome]
   MetaNetX MNXR101269

113. NADH transporter, peroxisome (NADHtpu)
   Nicotinamide adenine dinucleotide - reduced [cytosol] → Nicotinamide adenine dinucleotide - reduced [peroxisome/glyoxysome]
   MetaNetX MNXR101881

114. NADPH transport, glyoxysome (NADPHtxu)
   Nicotinamide adenine dinucleotide phosphate - reduced [cytosol] → Nicotinamide adenine dinucleotide phosphate - reduced [peroxisome/glyoxysome]
   MetaNetX MNXR101894

115. Sodium transport via diffusion (perioxisome) (NAtx)
   Sodium [cytosol] ⇌ Sodium [peroxisome/glyoxysome]
   Rhea 34963, 34966; MetaNetX MNXR101804

116. Superoxide anion transport via diffusion (peroxisome) (O2Stx)
   Superoxide anion [cytosol] ⇌ Superoxide anion [peroxisome/glyoxysome]
   MetaNetX MNXR102089

117. O2 transport glycosome (O2tp)
   O2 [cytosol] ⇌ O2 [peroxisome/glyoxysome]
   MetaNetX MNXR102090

118. Fatty acid intracellular transport (ODECOAtx)
   Octadecenoyl-CoA (n-C18:1CoA) [cytosol] ⇌ Octadecenoyl-CoA (n-C18:1CoA) [peroxisome/glyoxysome]
   MetaNetX MNXR102156

119. Diphosphate transporter, peroxisome (PPItx)
   Diphosphate [cytosol] ⇌ Diphosphate [peroxisome/glyoxysome]
   MetaNetX MNXR103112

120. Pristanal peroxisomal transport (PRISTANALtx)
   Pristanal c [peroxisome/glyoxysome] ⇌ Pristanal c [cytosol]
   MetaNetX MNXR103182

121. Sterol carrier protein 2 (SCP22x)
   4,8 dimethylnonanoyl-CoA [cytosol] ⇌ 4,8 dimethylnonanoyl-CoA [peroxisome/glyoxysome]
   Genes: SCP2
   MetaNetX MNXR104294

122. L-serine transport, peroxisomal (SERtp)
   L-Serine [cytosol] ⇌ L-Serine [peroxisome/glyoxysome]
   Rhea 35033, 35034; MetaNetX MNXR104354

123. Bile acid intracellular transport (TCHOLAtx)
   Taurocholic acid [peroxisome/glyoxysome] ⇌ Taurocholic acid [cytosol]
   MetaNetX MNXR104745

124. Fatty acid intracellular transport (TETPENT3COAtx)
   Tetracosapentaenoyl coenzyme A, n-3 [cytosol] ⇌ Tetracosapentaenoyl coenzyme A, n-3 [peroxisome/glyoxysome]
   MetaNetX MNXR104784

125. Fatty acid intracellular transport (TETTET6COAtx)
   Tetracosatetraenoyl coenzyme A [cytosol] ⇌ Tetracosatetraenoyl coenzyme A [peroxisome/glyoxysome]
   MetaNetX MNXR104792

126. 2,3,4,5-Tetrahydropyridine-2-carboxylate transport, peroxisomal (THP2Ctp)
   2,3,4,5-Tetrahydropyridine-2-carboxylate [cytosol] ⇌ 2,3,4,5-Tetrahydropyridine-2-carboxylate [peroxisome/glyoxysome]
   MetaNetX MNXR138865

127. Urate export from peroxisome (URATEtx)
   Urate [peroxisome/glyoxysome] → Urate [cytosol]
   MetaNetX MNXR105145

128. Xanthine diffusion in peroxisome (XANtx)
   Xanthine [cytosol] → Xanthine [peroxisome/glyoxysome]
   MetaNetX MNXR105226

129. Neurotransmitter:Sodium Symporter (NSS) TCDB:2.A.22.3.3 (r0934)
   Taurine [cytosol] → Taurine [peroxisome/glyoxysome]
   Genes: SLC6A6
   MetaNetX MNXR104733

130. Postulated transport reaction (r1012)
   ATP [endoplasmic reticulum] + 3alpha,7alpha-Dihydroxy-5beta-cholestanoyl-CoA [endoplasmic reticulum] + H2O [endoplasmic reticulum] → ADP [endoplasmic reticulum] + 3alpha,7alpha-Dihydroxy-5beta-cholestanoyl-CoA [peroxisome/glyoxysome] + H+ [endoplasmic reticulum] + Phosphate [endoplasmic reticulum]
   MetaNetX MNXR105423

131. Postulated transport reaction (r1019)
   Chenodeoxycholoyl coenzyme a [peroxisome/glyoxysome] ⇌ Chenodeoxycholoyl coenzyme a [cytosol]
   MetaNetX MNXR105425

132. Glycerol phopshate free diffusion (GLY3Pt)
   Glycerol 3-phosphate [peroxisome/glyoxysome] ⇌ Glycerol 3-phosphate [cytosol]
   Rhea 34969, 34967; MetaNetX MNXR100308

133. Acetate transport  peroxisomal (ACtp)
   Acetate [cytosol] ⇌ Acetate [peroxisome/glyoxysome]
   Rhea 27817, 27814; MetaNetX MNXR95431

134. Oxaloacetate transport, glycosomal (HMR_9680)
   Oxaloacetate [peroxisome/glyoxysome] ⇌ Oxaloacetate [cytosol]

135. Carnitine-propcarnitine carrier, peroxisomal (CRNCAR3tp)
   L-Carnitine [cytosol] + Propionyl-carnitine [peroxisome/glyoxysome] → L-Carnitine [peroxisome/glyoxysome] + Propionyl-carnitine [cytosol]
   MetaNetX MNXR96897

136. Esterification of Of Hexanoylcoa for Transport into Cytosol (C6COAt)
   L-Carnitine + Hexanoyl-CoA (n-C6:0CoA) ⇌ Hexanoyl Carnitine + Coenzyme A  (peroxisome/glyoxysome)
   Genes: CROT

137. Transport of Hexanoylcarnitine into Cytosol (C6CRNtcx)
   Hexanoyl Carnitine [peroxisome/glyoxysome] ⇌ Hexanoyl Carnitine [cytosol]
   Genes: SLC25A20

138. Carnitine transport into peroxsiome (CRNtp)
   L-Carnitine [cytosol] ⇌ L-Carnitine [peroxisome/glyoxysome]
   Rhea 34962, 34960; MetaNetX MNXR96906

139. Esterification of Butyrylcoa to Butyrylcarnitine for Transport (C4x)
   Butanoyl-CoA + L-Carnitine ⇌ Butyryl carnitine + Coenzyme A  (peroxisome/glyoxysome)
   Genes: CROT

140. Transport of Bytyrylcarnitine from Peroxisomes (C4tcx)
   Butyryl carnitine [peroxisome/glyoxysome] ⇌ Butyryl carnitine [cytosol]
   Genes: SLC25A20

141. Facilitated diffusion (r0999)
   L-Carnitine [cytosol] + L-Palmitoylcarnitine [peroxisome/glyoxysome] ⇌ L-Carnitine [peroxisome/glyoxysome] + L-Palmitoylcarnitine [cytosol]
   MetaNetX MNXR105417

142. Facilitated diffusion (r1006)
   Malonyl-Carnitin [cytosol] + L-Carnitine [peroxisome/glyoxysome] → Malonyl-Carnitin [peroxisome/glyoxysome] + L-Carnitine [cytosol]
   MetaNetX MNXR105420

143. Carnitine acetylcarnitine carrier  peroxisomal (CRNCARtp)
   O Acetylcarnitine [peroxisome/glyoxysome] + L-Carnitine [cytosol] → O Acetylcarnitine [cytosol] + L-Carnitine [peroxisome/glyoxysome]
   Genes: CRAT
   Rhea 49911, 49909; MetaNetX MNXR96898

144. COT Facilitated diffusion (r0997)
   Octanoyl carnitine [peroxisome/glyoxysome] + L-Carnitine [cytosol] → Octanoyl carnitine [cytosol] + L-Carnitine [peroxisome/glyoxysome]
   Genes: CROT
   MetaNetX MNXR105416

145. Facilitated diffusion (r1007)
   C20:4 carnitine [endoplasmic reticulum] + L-Carnitine [cytosol] ⇌ C20:4 carnitine [cytosol] + L-Carnitine [endoplasmic reticulum]
   MetaNetX MNXR105421

146. Facilitated diffusion (r1003)
   L-Carnitine [cytosol] + Linoleyl carnitine [peroxisome/glyoxysome] → L-Carnitine [peroxisome/glyoxysome] + Linoleyl carnitine [cytosol]
   MetaNetX MNXR105419

147. Pristcoa peroxisomal transport (PRISTCOAtx)
   Pristanoyl-CoA; 2,6,10,14-tetramethylpentadecanoyl-CoA [peroxisome/glyoxysome] ⇌ Pristanoyl-CoA; 2,6,10,14-tetramethylpentadecanoyl-CoA [cytosol]
   MetaNetX MNXR103184

148. Transport of pristanoylcoa from cytosol to peroxisomes. (PRISTCOAtcx)
   ATP [cytosol] + H2O [cytosol] + Pristanoyl-CoA; 2,6,10,14-tetramethylpentadecanoyl-CoA [cytosol] → ADP [cytosol] + H+ [cytosol] + Phosphate [cytosol] + Pristanoyl-CoA; 2,6,10,14-tetramethylpentadecanoyl-CoA [peroxisome/glyoxysome]
   Genes: ABCD3
   MetaNetX MNXR103183

149. Fatty acid peroxisomal transport (FA160tp)
   Hexadecanoate (n-C16:0) [peroxisome/glyoxysome] → Hexadecanoate (n-C16:0) [cytosol]
   Rhea 45257, 45256; MetaNetX MNXR99101

150. ATP-binding Cassette (ABC) TCDB:3.A.1.203.3 (r2498)
   ATP [cytosol] + H2O [cytosol] + Hexadecanoate (n-C16:0) [cytosol] → ADP [cytosol] + H+ [cytosol] + Hexadecanoate (n-C16:0) [peroxisome/glyoxysome] + Phosphate [cytosol]
   Genes: ABCD1
   MetaNetX MNXR105487

151. ATP-binding Cassette (ABC) TCDB:3.A.1.203.3 (r2501)
   ATP [cytosol] + Choloyl-CoA(4-) [cytosol] + H2O [cytosol] → ADP [cytosol] + Choloyl-CoA(4-) [peroxisome/glyoxysome] + H+ [cytosol] + Phosphate [cytosol]
   Genes: ABCD1
   MetaNetX MNXR106313

152. Postulated transport reaction (r0990)
   Choloyl-CoA(4-) [peroxisome/glyoxysome] ⇌ Choloyl-CoA(4-) [cytosol]
   MetaNetX MNXR105412

153. Transport of Ornithine, Peroxisomal (ORN_Dtx)
   H+ [cytosol] + D-Ornithine [peroxisome/glyoxysome] ⇌ H+ [peroxisome/glyoxysome] + D-Ornithine [cytosol]

154. HMR 9179 (HMR_9179)
   D-Ornithine [cytosol] ⇌ D-Ornithine [peroxisome/glyoxysome]